Complex: CCM endothelial permeability complex
Organism: Homo sapiens
Complex Portal accession: CPX-984
Also called: Cerebral cavernous malformations complex

Forms a signalling platform, responsible for maintaining integrity of endothelial permeability. Plays a key role in the integrity of the endothelial tubule networks at the initial stages of vasculogenesis. Appears to act primarily by inhibiting RhoA-associated kinase (ROCK) activation and thus regulating RhoA signaling however distinct patterns of interacting proteins for each CCM protein has been observed.

Properties: CCM2 appears to act as the central hub in the formation of CCM complex.

Gene Ontology: regulation of angiogenesis (GO:0045765); endothelium development (GO:0003158)

Components:
KRIT1 (Krev interaction trapped protein 1, UniProt O00522)
CCM2 (Cerebral cavernous malformations 2 protein, UniProt Q9BSQ5), 1 copy
PDCD10 (Programmed cell death protein 10, UniProt Q9BUL8), 2 copies

Disease: Cerebral cavernous malformations (CCM) [MONDO:0031037] A rare, capillary-venous malformations characterized by closely clustered irregular dilated capillaries that can be asymptomatic or that can cause variable neurological manifestations such as seizures, non-specific headaches, progressive or transient focal neurologic deficits, and/or cerebral hemorrhages.
PDB structures: 4tvq
Evidence: physical interaction evidence used in manual assertion (ECO:0000353); intact:EBI-1573226
References: PMID 25825518